Pathway: GMP biosynthesis via salvage pathway
Organism: Serratia proteamaculans (strain 568)

Class: Purine metabolism

Sub-pathway: GMP from guanine
Step 1 of 1: Xanthine-guanine phosphoribosyltransferase, gene gpt (Spro_0964), UniProt A8GAD0, EC 2.4.2.-, 2.4.2.22
  guanine + 5-phospho-alpha-D-ribose 1-diphosphate => GMP + diphosphate [RHEA:25424]
  xanthine + 5-phospho-alpha-D-ribose 1-diphosphate => XMP + diphosphate [RHEA:10800]
  hypoxanthine + 5-phospho-alpha-D-ribose 1-diphosphate => IMP + diphosphate [RHEA:17973]
  Cofactors: Mg(2+)
  Location: Cell inner membrane; Peripheral membrane protein
  Function: Purine salvage pathway enzyme that catalyzes the transfer of the ribosyl-5-phosphate group from 5-phospho-alpha-D-ribose 1-diphosphate (PRPP) to the N9 position of the 6-oxopurines guanine and xanthine to form the corresponding ribonucleotides GMP (guanosine 5'-monophosphate) and XMP (xanthosine 5'-monophosphate), with the release of PPi. To a lesser extent, also acts on hypoxanthine.
  Evidence for the pathway: by sequence model
